Synechococcus elongatus PCC 7942: enzymatic reactions outside pathways, EC 1.17

Source: SynelCyc

Reactions:
- dGDP + an oxidized NrdH glutaredoxin-like protein + H2O <=> GDP + a reduced NrdH glutaredoxin-like protein (EC 1.17.4.1; RXN0-748)
   enzyme: ribonucleoside-diphosphate reductase, encoded by nrdJ (SYNPCC7942_1609)
- a 2'-deoxyribonucleoside 5'-diphosphate + an oxidized thioredoxin + H2O <=> a ribonucleoside diphosphate + a reduced thioredoxin (EC 1.17.4.1; RIBONUCLEOSIDE-DIP-REDUCTI-RXN)
   enzyme: ribonucleoside-diphosphate reductase, encoded by nrdJ (SYNPCC7942_1609)
- dADP + an oxidized NrdH glutaredoxin-like protein + H2O <=> ADP + a reduced NrdH glutaredoxin-like protein (EC 1.17.4.1; RXN0-747)
   enzyme: ribonucleoside-diphosphate reductase, encoded by nrdJ (SYNPCC7942_1609)
